A KEGG ortholog group

Functional classification:
* KEGG Orthology (KO) > Brite Hierarchies > Protein families: genetic information processing > Transcription factors
* Transcription factors > Eukaryotic type > Zinc finger > Cys6 metabolic regulators in fungi

The ortholog described above: transcriptional regulatory protein CAT8
KEGG ortholog K09240
Symbol: CAT8

Genes in model organisms:
* Saccharomyces cerevisiae (budding yeast): CAT8

References:
* Hedges D et al. CAT8, a new zinc cluster-encoding gene necessary for derepression of gluconeogenic enzymes in the yeast Saccharomyces cerevisiae. Mol Cell Biol 15:1915-22 (1995) PMID:7891685
* Haurie V et al. The transcriptional activator Cat8p provides a major contribution to the reprogramming of carbon metabolism during the diauxic shift in Saccharomyces cerevisiae. J Biol Chem 276:76-85 (2001) doi:10.1074/jbc.M008752200
* Tachibana C et al. Combined global localization analysis and transcriptome data identify genes that are directly coregulated by Adr1 and Cat8. Mol Cell Biol 25:2138-46 (2005) doi:10.1128/MCB.25.6.2138-2146.2005
